Pathway figure: Seasonal Developing Xylem Transcriptome Analysis of Pinus densiflora Unveils Novel Insights for Compression Wood Formation
Paper: Seasonal Developing Xylem Transcriptome Analysis of Pinus densiflora Unveils Novel Insights for Compression Wood Formation. Thi Thu Tram Nguyen, et al. Genes (Basel). 2023 Sep;14(9):1698. PMC10531420, F6
Automatic matches of the figure's words to Homo sapiens gene names (unchecked): COMT, CAD, PRX

Caption: The seasonal transcriptional regulation of critical genes in the lignin biosynthetic pathway in the secondary cell wall formation. Metabolites in each step of the lignin biosynthetic pathway are shown in the box, and all related genes are shown to the side. PAL (Phenylalanine Ammonia-Lyase); C4H (Cinnamate 4-Hydroxylase); 4CL (4-Coumarate: CoA Ligase); CCR (Cinnamoyl-CoA Reductase); HCT (Hydroxycinnamoyl-Coa:Shikimate/Quinate Hydroxycinnamoyltransferase); C3H (Coumaric Acid 3-Hydroxylase); CSE (Caffeoyl Shikimate Esterase); COMT (Caffeic Acid O-Methyltransferase); CCoAOMT (Caffeoyl-Coenzyme A 3-O-Methyltransferase); CAD (Cinnamyl-Alcohol Dehydrogenase); LAC (Laccase); PRX (Peroxidase); and F5H (Ferulate 5-hydroxylase). The seasonal wood formation of CW and OW was shown by the up- and down-regulated of each gene in SP compared to FA, indicated as the color bar (blue to black, respectively). The CW formation in SP was shown by the up- and down-regulated of each gene in CW compared to OW, indicated as the color bar (red to green, respectively). The fold change value was the average of two sampling sets. CW (Compression Wood), OW (Opposite Wood), SP (Spring), SM (Summer), and FA (Fall).
